(R)-pantothenate biosynthesis in Corynebacterium glutamicum (strain R)

Class: Cofactor biosynthesis

Sub-pathway: (R)-pantoate from 3-methyl-2-oxobutanoate
Step 1 of 2: 3-methyl-2-oxobutanoate hydroxymethyltransferase, gene panB (cgR_0190), UniProt A4QAA6, EC 2.1.2.11
  (6R)-5,10-methylene-5,6,7,8-tetrahydrofolate + 3-methyl-2-oxobutanoate + H2O = 2-dehydropantoate + (6S)-5,6,7,8-tetrahydrofolate [RHEA:11824]
  Cofactors: Mg(2+)
  Location: Cytoplasm
  Evidence for the pathway: by sequence model

Sub-pathway: beta-alanine from L-aspartate
Step 1 of 1: Aspartate 1-decarboxylase, gene panD (cgR_0214), UniProt A4QAD0, EC 4.1.1.11
  L-aspartate + H(+) = beta-alanine + CO2 [RHEA:19497]
  Cofactors: pyruvate
  Location: Cytoplasm
  Evidence for the pathway: by sequence model

Sub-pathway: (R)-pantothenate from (R)-pantoate and beta-alanine
Step 1 of 1: Pantothenate synthetase, gene panC (cgR_0189), UniProt A4QAA5, EC 6.3.2.1
  (R)-pantoate + beta-alanine + ATP = (R)-pantothenate + AMP + diphosphate + H(+) [RHEA:10912]
  Location: Cytoplasm
  Evidence for the pathway: by sequence model
